Curated chemical-gene interactions, Comparative Toxicogenomics Database
Organism: Homo sapiens

Interactions in context:
- CYP2B6 protein affects the chemical synthesis of the compound (PMID 15875221)
- CYP3A4 protein affects the chemical synthesis of the compound (PMID 15875221)
- CYP3A5 protein affects the chemical synthesis of the compound (PMID 15875221)

Compound: dechloroethylcyclophosphamide (MeSH C064445)
